One subsystem of iCHOv1_DG44, a genome-scale metabolic model of Cricetulus griseus: 546 reactions.
The model file names no subsystems; reactions are grouped by the subsystem or pathway that their identifiers have in BiGG, VMH, KEGG or MetaCyc, so a group may be only a fragment of its pathway.

Boundary reactions, extracellular space, leaves the system: 12-Hydroperoxyeicosa-5,8,10,14-tetraenoate; Dodecanoate (n-C12:0); Coproporphyrinogen I; Tetradecanoyl carnitine; 10-Formyltetrahydrofolate; 10-formyltetrahydrofolate-[Glu](5); 10-formyltetrahydrofolate-[Glu](6); 10-formyltetrahydrofolate-[Glu](7); Fatty acid 11-cis-retinol; 13-cis-retinoyl glucuronide; 1 acyl phosphoglycerol; 1 Methylnicotinamide; 2-Methylcitrate; 3,4-Dihydroxyphenylethyleneglycol; 3,4-Dihydroxy-L-phenylalanine; 2',3'-Cyclic UMP; 24R,25-Dihyoxyvitamin D2; 3-(4-Hydroxyphenyl)pyruvate; 3',5'-Cyclic GMP; 24R,25-Dihydroxyvitamin D3; 2,4 dihydroxy nitrophenol; 25-Hydroxyvitamin D2; 25-Hydroxyvitamin D3; D-3-Amino-isobutanoate; L-3-Amino-isobutanoate; 3-hydroxy butyryl carnitine; 3-hydroxydodecanoylcarnitine; 2 Hydroxybutyrate; 3-hydroxyhexadecanoylcarnitine; 3-Methylimidazoleacetic acid; 3-Methyl-2-oxobutanoate; Alpha-Pinene-oxide; (+)-alpha-Pinene; 20alpha-Hydroxyprogesterone; (S)-3-Methyl-2-oxopentanoate; 3-hydroxy-tetradecanoyl carnitine; L-Arabinose; Arachidic acid; Arachidyl coenzyme A; 3 UMP; 4-Aminobutanoate; Arachidonic acid; 4-Aminobutanal; 4hdebrisoquine c; L-Ascorbate; D-Aspartate; 4-Hydroxyphenylacetate; Trans 4 Hydroxy L proline; 4-Methyl-2-oxopentanoate; ATP; Alpha-Tocopherol; Alpha-Tocotrienol; Beta-glucans; 4-Methylpentanal; 4mtolbutamide c; 4-Nitrophenol; 4-Nitrophenyl sulfate; (R)-3-Hydroxybutanoate; 4-Pyridoxate; Bilirubin beta-diglucuronide; 5alpha-Dihydrotestosterone; 5alpha-Dihydrotestosterone glucuronide; 5alpha-Dihydrotestosterone sulfate; Pentaglutamyl folate (DHF); Bilirubin cytosol; Biocyt c; Biotin; Butyrate (n-C4:0); 5-Formyltetrahydrofolate; 5homeprazole c; Beta-Tocopherol; Xanthurenic acid; Chenodeoxycholate; 5-Hydroxy-L-tryptophan; 5-Methylthioadenosine; (5Z,9E,14Z)-(8xi,11R,12S)-11,12-epoxy-8-hydroxyicosa-5,9,14-trienoate; 5-Methyltetrahydrofolate; 5-Oxoproline; Pentaglutamyl folate (THF); Sebacoyl carnitine; decanedioyl carnitin; Butyryl carnitine; Tiglyl carnitine; (E)-2-methylbut-2-enoyl carnitin; Octanoyl carnitine; CAMP; L-Carnosine; Beta-Carotene; Haxglutamyl folate (DHF); 6 beta hydroxy testosterone; Hexaglutamyl folate (THF); Heptaglutamyl folate (DHF); Heptaglutamyl folate (THF); Fatty acid 9-cis-retinol; (-)-trans-carveol; N-Carbamoyl-L-aspartate; L Arabinitol; CDP; Acetate; Acetoacetate; Acetaldehyde; Acetone; Alloxan; 3'-carboxy-alpha-chromanol; Gama-carboxyethyl-hydroxychroman; Spermine monoaldehyde; Spermine dialdehyde; Type IIIA glycolipid; Type IIIAb; N-Acetyl-D-glucosamine; Acetylcholine; Spermidine monoaldehyde 1; Spermidine monoaldehyde 2; Spermidine dialdehyde; Hypothiocyanite; 3-oxodocosanoyl-CoA(4-); N-Acetyl-D-mannosamine; Sialyl (1,3) sialyl (2,6) galactosylgloboside; Maltononaose; Maltodecaose; Beta-casomorphin; Neocasomorphin; Sialyl (2,3) sialyl (2,6) galactosylgloboside; 3',8'-LD1; Disialyl galactosylgloboside; VI3NeuAc-nLc6Cer; Adenine; Adenosine; Apelin-13; ADP; ADPribose 2'-phosphate; ADPribose; Hypochlorous acid; Beta-casomorphin (1-6); Adrenic acid; Adrenaline; Aflatoxin c; S-Adenosyl-L-homocysteine; Neocasomorphin (1-5); Apelin (1-12); 2-Amino-4-hydroxy-6-(erythro-1,2,3-trihydroxypropyl)dihydropteridine triphosphate; 5-Amino-1-(5-Phospho-D-ribosyl)imidazole-4-carboxamide; Nitryl chloride; 1-alkyl 2-lysoglycerol 3-phosphocholine; 2-Oxoglutarate; Beta-Alanine; Kinetensin; Ile-Ala-Arg-Arg-His-Pro-Tyr-Phe-Leu; Kinetensin 1-7; Kinetensin 1-8; Neuromedin N; D-Alanine; L-Alanine.
Boundary reactions, extracellular space, leaves the system: Neuromedin N (1-4); Alpha-CEHC-glucuronide; Gama-CEHC-glucuronide; N-acetyl-seryl-aspartyl-lysyl-proline; N-acetyl-seryl-aspartate; Lysyl-proline; D-Alanyl-D-alanine; Aldstrn c; AMP; Andrstrn c; Androsterone glucuronide; Anthranilate; Antipyrene c; Cys Gly; Choline; Cholate c; Chsterol c; N-acylsphingosine; Chtn c; Citrate; L-Citrulline; Ceramide 1-phosphate(2-); L-Carnitine; Chloride; Clupanodonic acid; Crtsl c; Corticosterone; CMP; Carbon monoxide; Cervonic acid, C22:6 n-3; Cytosine; Chondroitin sulfate A (GalNAc4S-GlcA) proteoglycan; CO2; Coenzyme A; Coumarin; 2H-1-Benzopyran-2-one; Creatine cytosol; Chondroitin sulfate B / dermatan sulfate (IdoA2S-GalNAc4S) proteoglycan; Chondroitin sulfate C (GalNAc6S-GlcA) proteoglycan; Chondroitin sulfate D (GlcNAc6S-GlcA2S) proteoglycan; Chondroitin sulfate E (GalNAc4,6diS-GlcA) proteoglycan; CTP; Hydrogen cyanide; (Gal)4 (Glc)1 (GlcNAc)2 (LFuc)1 (Cer)1; (Gal)6 (Glc)1 (GlcNAc)3 (LFuc)2 (Cer)1; D-galactosyl-N-acylsphingosine; Cysteamine; Cytidine; D-Glucosamine; Globoside; Deoxyadenosine; Glycocholate; GD1beta; GD1c; Diglyceride; Decanoate (n-C10:0); Deoxycholate; GDP; Docosa-4,7,10,13,16-pentaenoic acid (n-6); Deoxycytidine; D-Glucuronate; Beta glucan-glycocholate complex; Debrisoquine c; Chenodeoxyglycocholate; Beta glucan-taurocholic acid complex; Beta glucan-taurodeoxycholic acid complex; DGMP; Deoxyguanosine; DGTP; Dihydroxyacetone; Dihydroxyacetone phosphate; L-Glutamate; 5 L Glutamyl L alanine; Glycine; Dehydroascorbate; Glycine betaine; Dehydroepiandrosterone sulfate; Glycerol; (S)-Glycerate; Glycylglycine; Glycogen, structure 2 (glycogenin-1,6-{7[1,4-Glc], 4[1,4-Glc]}); 7,8-Dihydrofolate; Digalactosylceramidesulfate; Deoxyinosine; Dihomo-gamma-linolenic acid (n-6); Dmantipyrine c; Glycogen, structure 4 (glycogenin-1,6-{2[1,4-Glc], [1,4-Glc]}); Glycogen, structure 5 (glycogenin-2[1,4-Glc]); Dopamine; Glycylleucine; Glycylphenylalanine; Dopamine 3-O-sulfate; Dephospho-CoA; Glycylproline; Glycylsarcosine; Deoxyribose; DTDP; GMP; GP1c; GP1c alpha; GQ1b; GQ1balpha; Guanosine; GT1a; Oxidized glutathione; Reduced glutathione; DTMP; DTTP; Deoxyuridine; 8,9 epxoy aflatoxin B1; Ebastine c; Hydroxylated ebastine; Eicosatetranoic acid; Elaidic acid; Estradiol c; GTP; Guanine; Gums; Guar gum-deoxyxholic acid complex; 17beta-estradiol 3-glucosiduronic acid; Estrone 3-glucosiduronic acid; Guar gum-glycocholate complex; Guar gum-taurocholic acid complex; Estrone 3-sulfate; Ethanol; Flavin adenine dinucleotide oxidized; H+; Hyaluronan; Formaldehyde; Fe2+; Hyaluronan biosynthesis, precursor 1; Isomaltose; Iron (Fe3+); FMN; Hydrosulfide; Chitobiose; L-3-Cyanoalanine; 4-nitrophenyl phosphate(2-); Dihydroneopterin; 3-Keto-beta-D-galactose; Lactose-6P; Folate; Formate; D-Fructose; L-Fucose; III3Fuc-nLc6Cer; Galactosylglycerol; 3-Ketolactose; Gamma-Glutamyl-beta-cyanoalanine; Uroporphyrinogen I(8-); Gamma-Glutamyl-3-aminopropiononitrile.
Boundary reactions, extracellular space, leaves the system: GM2-pool; Lea glycolipid; (Gal)2 (GalNAc)1 (Glc)1 (GlcNAc)1 (LFuc)2 (Cer)1; IV3-a-NeuAc,III3-a-Fuc-nLc4Cer; IV3-a-Neu5Ac,III4-a-Fuc-Lc4Cer; Ley glycolipid; GM1-pool; Prostaglandin A1(1-); Prostaglandin A2; Prostaglandin-b1; V3Fuc,III3Fuc-nLc6Cer; (Gal)4 (Glc)1 (GlcNAc)3 (LFuc)3 (Cer)1; (Gal)3 (Glc)1 (GlcNAc)2 (LFuc)3 (Cer)1; Prostaglandin-b2; Prostaglandin C1(1-); Prostaglandin-c2; Leb glycolipid; Lacto-N-fucopentaosyl III ceramide; (Gal)3 (Glc)1 (GlcNAc)1 (LFuc)2 (Cer)1; Fucosyl galactosylgloboside; D-Glucose 1-phosphate; D-Galactose; Umbelliferone; 7-Hydroxy-2H-1-Benzopyran-2-one; Hexadecanoate (n-C16:0); Hexadecenoate (n-C16:1); 4,17 dihydroxy estradiol; Gal-GlcNAc-Gal globoside; (Gal)3 (Glc)1 (GlcNAc)1 (LFuc)1 (Cer)1; Hexacosanoate n C260; Histamine extracellular; L-Homoserine; Heptadecanoate C170; Hypotaurine; 2-Aminoethanesulfinic acid; I c; Heparan sulfate proteoglycan; Hydroxylated taxol; Hypoxanthine; L-Iduronate; IDP; IMP; Phosphatidylglycerol(1-); Myo-Inositol; Inosine; Isovaleryl carnitine; Keratan sulfate I, degradation product 1; Alpha-N-Phenylacetyl-L-glutamine; Protoheme C34H30FeN4O4; (R)-Pantothenate; Propionate (n-C3:0); Diphosphate; Keratan sulfate I; Keratan sulfate II (core 2-linked); Keratan sulfate II (core 4-linked); D-Lactate; L-Lactate; Lactose; Prgstrn c; Thymine; L-Prolinylglycine; Prostaglandin D2; Prostaglandin E1; Prostaglandin E2; Prostaglandin F2alpha; Prostaglandin H2; Prostaglandin I2; 5-Phospho-alpha-D-ribose 1-diphosphate; L Cystine; Leucylglycine; Leukotriene A4 cytosol; Leukotriene B4(1-); Leukotriene C4 ER; Leukotriene D4 ER; Leukotriene E4 cytosol; Leukotriene F4 cytosol; Leucylleucine; Lignoceric acid; Limnen c; Phosphatidylserine; Psyllium; Psillium-glycocholic acid complex; Psyllium-taurocholic acid complex; Psyllium-taurodeoxycholic acid complex; Pentadecanoate C150; Putrescine; Pantetheine; Pyridoxamine; Linoelaidic acid (all trans C18:2); Linoleic acid (all cis C18:2) n-6; Alpha-Linolenic acid, C18:3, n-3; Gamma-linolenic acid; Lysophosphatidylcholine; Monoacylglycerol 2; Pyridoxal; Pyridoxal 5'-phosphate; Pyridoxine; Pyruvate; L-Malate; Ubiquinone-10; Thymidine; Ubiquinol-10; Ribitol; Malonyl CoA; Maltose; Maltoheptaose; Maltohexaose; Fatty acid retinol; L-Thyroxine; 9-cis-retinol; 11-cis-Retinol; All-trans-Retinol; Maltopentaose; Maltotriose; Maltotetraose; Retinoate; Timnodonic acid C20:5, n-3; Retinoyl glucuronide; D-Ribose; D-Mannose; Methanol; Riboflavin; Metanephrine; Tolbutamide c; 3-mercaptolactate-cysteine disulfide; Methylglyoxal; N-Acetyl-beta-D-glucosaminyl-1,2-alpha-D-mannosyl-1,3-(N-acetyl-beta-D-glucosaminyl-1,2-alpha-D-mannosyl-1,6)-(N-acetyl-beta-D-glucosaminyl-1,4)-beta-D-mannosyl-1,4-N-acetyl-beta-D-glucosaminyl-R; Rtotal c; R total 2 position; R total 3 position; PA6; De-Fuc form of PA6; Sarcosine; Nicotinate; Nicotinamide adenine dinucleotide; Trehalose; Nicotinamide adenine dinucleotide phosphate; Nicotinamide; D-Serine; Ammonium; S-Sulfo-L-cysteine; Nitric oxide; Sl L c; Triiodothyronine; Nitrite; Naphthalene; Triiodothyronine sulfate; Norepinephrine; Sulfate derivative of norepinephrine; Sphingosylphosphorylcholine; Sphinganine 1 phosphate; Nervonic acid.
Boundary reactions, extracellular space, leaves the system: Sphingosine 1-phosphate; Spermidine; Spermine; 9-O-Acetylated GT3; Octadecanoate (n-C18:0); Octadecenoate (n-C18:1); Octanoate (n-C8:0); Omeprazole c; Naphthalene epoxide; Ornithine; Serotonin; Starch, structure 1 (1,6-{7[1,4-Glc], 4[1,4-Glc]}); Starch, structure 2 (1,6-{2[1,4-Glc], [1,4-Glc]}); Stearidonic acid C18:4, n-3; Succinate; Sucrose; Triglyceride; Orotate; Oxalate; Taurine; Tststerone c; Paclitaxel; Taurocholic acid; Thiocyanate; Taurochenodeoxycholate; 1-alkyl 2-acteylglycerol 3-phosphocholine; Pantetheine 4'-phosphate; Phosphatidylcholine; Phosphatidylethanolamine; Taurodeoxycholate; Tetracosahexaenoic acid, n-3; Pectins; Tetracosapentaenoic acid, n-3; Pectin-deoxycholic acid complex; Testosterone 3-glucosiduronic acid; Pectin-glycocholate complex; Pectin-taurocholic acid complex; Tetracosapentaenoic acid, n-6; Tetracosatetraenoic acid n-6; 5,6,7,8-Tetrahydrofolate; Peptidyl-L-lysine; Perillyl alcohol; Thiamin; Thiamin monophosphate; Thiamin triphosphate; Tststerones c; Thiosulfate; Tetradecanoate (n-C14:0); Thromboxane A2; Tyramine O-sulfate; Tyr-194 of apo-glycogenin protein (primer for glycogen synthesis); UDP; UDPglucose; UDPgalactose; UMP; Uracil; Urate; Urea; Uridine; UTP; Vaccenic acid; Calciol; (+)-Vitamin D3; Omega hydroxy dodecanoate (n-C12:0); Omega hydroxy hexadecanoate (n-C16:0); Omega hydroxy tetradecanoate (n-C14:0); Cholesterol ester; Cholesterol ester; 7-alpha,24(S)-Dihydroxycholesterol; 7-alpha,25-Dihydroxycholesterol; 7-alpha,27-Dihydroxycholesterol; D-Xylose; Xylitol; Gamma-Tocopherol.
Boundary reactions, extracellular space, enters the system: L-Arginine; L-Asparagine; L-Aspartate; L-Cysteine; D-Glucose; L-Glutamine; L-Histidine; L-Isoleucine; L-Phenylalanine; L-Proline; L-Leucine; L-Lysine; L-Methionine; L-Serine; L-Tryptophan; O2; L-Threonine; L-Tyrosine; L-Valine.
Boundary reactions, extracellular space, both ways: Bicarbonate; Phosphate; Sulfate.
Boundary reactions, extracellular space, closed by default: D-Sorbitol.

Subsystem: Extracellular exchange